MTNR1A: pathway-derived functional interactions
Reactome functional interaction network. Organism: Homo sapiens.

- MTNR1A is functionally linked, without direction, to [same complex, shared input] GNAI1, GNAI2, GNAI3, GNAT3, GNB1, GNG2.
- MTNR1A is inhibited by (-) [inhibition] GPSM1, GPSM3.